# 2,2',4,4'-Tetrachlorobiphenyl
KEGG compound C14247
Also called: PCB 47

Properties:
Formula: C12H6Cl4
Exact mass: 289.9224
Mol weight: 291.98

Cross-references:
CAS: 2437-79-8
PubChem: 7847057
ChEBI: 34204
J-GLOBAL: J134.536B
